1-oleoyl-2-acetoyl-sn-glycerol
Rattus norvegicus, Comparative Toxicogenomics Database, MeSH C520323

Interactions in context:
- TRPC3 protein promotes the reaction [1-oleoyl-2-acetoyl-sn-glycerol results in increased transport of Calcium] (PMID 15672411)
- 1-(2-(3-(4-methoxyphenyl)propoxy)-4-methoxyphenylethyl)-1H-imidazole inhibits the reaction [1-oleoyl-2-acetoyl-sn-glycerol promotes the reaction [TRPC6 protein results in increased uptake of Calcium]] (PMID 11535132)
- 1-oleoyl-2-acetoyl-sn-glycerol promotes the reaction [Acetylcholine promotes the reaction [TRPC6 protein results in increased uptake of Calcium]] (PMID 11535132)
- 1-oleoyl-2-acetoyl-sn-glycerol promotes the reaction [TRPC6 protein results in increased uptake of Calcium] (PMID 11535132)
- 1-oleoyl-2-acetoyl-sn-glycerol promotes the reaction [TRPC6 protein results in increased uptake of Manganese] (PMID 11535132)
- Flufenamic Acid inhibits the reaction [1-oleoyl-2-acetoyl-sn-glycerol promotes the reaction [TRPC6 protein results in increased uptake of Calcium]] (PMID 11535132)
- Flufenamic Acid inhibits the reaction [1-oleoyl-2-acetoyl-sn-glycerol promotes the reaction [TRPC6 protein results in increased uptake of Manganese]] (PMID 11535132)
- TRPC6 protein promotes the reaction [1-oleoyl-2-acetoyl-sn-glycerol results in increased transport of Calcium] (PMID 15672411)
